Type: protein
Organism: Homo sapiens

Curated causal relations that act on it:
TRIM63 (E3 ubiquitin-protein ligase TRIM63) destabilizes [this protein] by polyubiquitination.
  Evidence (PMID 19240029; in vitro): We used MuRF1 as the E3 as it functions with all these E2s to ubiquitinate one of its typical substrates, troponin I Although UbcH1 and UbcH13/Uev1a support ubiquitination of troponin I by MuRF1, these E2s do not support ubiquitination of S5a, unlike Class I E2s.

Regulated entity: TNNI1
Identifier: P19237
Protein name: Troponin I, slow skeletal muscle